Reaction: 2 H(+) + EIF5A-LYSINE + a [deoxyhypusine synthase]-N-(4-aminobutylidene)-lysine = N-4-aminobutylidene-eIF5A-lysine + Protein-L-lysine
Mass and charge balanced.

The same reaction in each source database:
- ModelSEED: EIF5A-LYSINE + N-4-aminobutylidene-enzyme-lysine = N-4-aminobutylidene-eIF5A-lysine + Protein-L-lysine

Names: RXN-13416.c

Source identifiers: ModelSEED rxn23658
MetaNetX MNXR176686
